SynGO synapse annotation of Nefl
Organism: Mus musculus
Type: Gene Ontology causal activity model
Rationale: This figure shows that neurofilament light chain (NF-L) can be detected by immunofluorescence in presynaptic terminals of the neuromuscular junction in mice.. Experimental description: figure legend "Representative confocal micrographs of NMJs showing higher levels of NF-L than NF-M in motor nerve terminals and axon terminal protrusions (arrows) in the LAL of a C57BL/6 mouse at P10"
Gene products: Nefl

Annotated activities:
1. activity of Nefl [confocal microscopy, immunodetection assay: PMID 25232125]
   occurs in: presynaptic intermediate filament cytoskeleton (part of neuromuscular junction) [PMID 25232125]